Pathway figure: The proposed biosynthetic pathway of oxaline (68) and nitrone formation catalyzed by OxaD
Paper: PMC5534343
